Pathway figure: Ingenuity Pathway Analysis integrating differentially expressed genes and microRNAs between imatinib-naïve (IM-n) and imatinib-resistant (IM-r) gastrointestinal stromal tumor (GIST) samples
Paper: Molecular Comparison of Imatinib-Naïve and Resistant Gastrointestinal Stromal Tumors: Differentially Expressed microRNAs and mRNAs. Azadeh Amirnasr, et al. Cancers (Basel). 2019 Jun;11(6):882. PMC6627192, Figure 5
Automatic matches of the figure's words to Homo sapiens gene names (unchecked): GINS1, NUSAP1, GINS2, GMNN, APC, UBE2C, E2F8, CDC6, LEFTY2, E2F7, MT2A, RBL1, PBK, CD34, DIO2, PREX2, MCM10

Caption: Ingenuity Pathway Analysis integrating differentially expressed genes and microRNAs between imatinib-naïve (IM-n) and imatinib-resistant (IM-r) gastrointestinal stromal tumor (GIST) samples. As input for an Ingenuity Pathway Analysis (IPA) the significantly differentially expressed transcripts (352 genes, p < 0.008, False Discovery Rate (FDR) < 10%) and miRNAs (88 miRNAs, p < 0.03, FDR < 30%) from the same set of IM-r (n = 15) and IM-n (n = 14) GIST samples were used. The depicted network indicates miRNA–gene interactions relevant in context of the cell cycle. Green and red shading indicates relatively low and high expression in the IM-r samples. See for an extended symbol legend.
